Pentose phosphate pathway
Organism: Caenorhabditis elegans. WikiPathways WP312.
Classified as: pentose phosphate pathway

Description of the pentose phosphate pathway, starting from glucose-6-phosphate, feeding into the nucleotide biosynthesis and glycolysis pathways.

Steps of the pathway (the order is not curated; it follows the arrows of the diagram):
1. Glucose-6-Phosphate is linked to glucose-6-phosphate-1-dehydrogenase (gspd-1)
2. glucose-6-phosphate-1-dehydrogenase (gspd-1) -> 6-Phosphoglucono-delta-lactone
3. 6-Phosphoglucono-delta-lactone is linked to PGLS
4. PGLS -> 6-Phosphogluconate
5. 6-Phosphogluconate is linked to T25B9.9
6. T25B9.9 -> Ribulose-5-Phosphate
7. Ribulose-5-Phosphate is linked to B0280.3 (rpia-1)
8. Ribulose-5-Phosphate is linked to F08F8.7
9. B0280.3 (rpia-1) -> Ribose-5-Phosphate
10. Ribose-5-Phosphate -> [Nucleotide Biosynthesis] (dashed line)
11. Ribose-5-Phosphate is linked to TKT
12. TKT -> Glyceraldehyde-3-Phosphate
13. F08F8.7 -> Xylulose-5-Phosphate
14. Xylulose-5-Phosphate is linked to TKT
15. TKT -> + (Glyceraldehyde-3-Phosphate, Fructose-6-Phosphate)
16. + (Glyceraldehyde-3-Phosphate, Fructose-6-Phosphate) -> [Glycolysis/Gluconeogenesis] (dashed line)
17. Sedoheptulose-7-Phosphate is linked to Y24D9A.8 (tald-1)
18. Y24D9A.8 (tald-1) -> Fructose-6-Phosphate + Erythose-4-Phosphate
19. Fructose-6-Phosphate + Erythose-4-Phosphate is linked to TKT

Gene products (5): F08F8.7, T25B9.9, gspd-1, tald-1, rpia-1

Small molecules: Glyceraldehyde-3-Phosphate, Fructose-6-Phosphate + Erythose-4-Phosphate, Glucose-6-Phosphate, 6-Phosphoglucono-delta-lactone, Xylulose-5-Phosphate, Ribulose-5-Phosphate, Fructose-6-Phosphate, 6-Phosphogluconate, Sedoheptulose-7-Phosphate, Ribose-5-Phosphate

Linked pathways: or Phosphogluconate Pathway); (Hexose Monophosphosphate Shunt; Glycolysis/Gluconeogenesis; Nucleotide Biosynthesis